MNXR148212: (5Z,13E)-(15S)-6,9alpha-epoxy-11alpha,15-dihydroxyprosta-5,13-dienoate:NADP+ 15-oxidoreductase

Reaction: prostaglandin I2 + NADP(+) = (5Z,13E)-6,9alpha-Epoxy-11alpha-hydroxy-15-oxoprosta-5,13-dienoate + NADPH
Mass and charge balanced.
Compounds:
- prostaglandin I2 (MNXM1197; chebi:57403), C20H31O5, charge -1, SMILES CCCCC[C@H](O)/C=C/[C@@H]1[C@H]2C/C(=C/CCCC(=O)[O-])O[C@H]2C[C@H]1O
- NADP(+) (MNXM5; chebi:58349), C21H25N7O17P3, charge -3, SMILES NC(=O)C1=CC=C[N+]([C@@H]2O[C@H](COP(=O)([O-])OP(=O)([O-])OC[C@H]3O[C@@H](N4C=NC5=C4N=CN=C5N)[C@H](OP(=O)([O-])[O-])[C@@H]3O)[C@@H](O)[C@H]2O)=C1
- (5Z,13E)-6,9alpha-Epoxy-11alpha-hydroxy-15-oxoprosta-5,13-dienoate (MNXM730905; keggC:C04835), C20H30O5, charge 0, SMILES CCCCCC(=O)/C=C/[C@@H]1[C@H]2C/C(=C\CCCC(=O)O)O[C@H]2C[C@H]1O
- NADPH (MNXM738702; chebi:57783), C21H26N7O17P3, charge -4, SMILES NC(=O)C1=CN([C@@H]2O[C@H](COP(=O)([O-])OP(=O)([O-])OC[C@H]3O[C@@H](N4C=NC5=C4N=CN=C5N)[C@H](OP(=O)([O-])[O-])[C@@H]3O)[C@@H](O)[C@H]2O)C=CC1
EC numbers: 1.1.1.231 (15-hydroxyprostaglandin-I dehydrogenase (NADP(+)))

The same reaction in each source database:
- KEGG R03520 ((5Z,13E)-(15S)-6,9alpha-epoxy-11alpha,15-dihydroxyprosta-5,13-dienoate:NADP+ 15-oxidoreductase): Prostaglandin I2 + NADP+ <=> (5Z,13E)-6,9alpha-Epoxy-11alpha-hydroxy-15-oxoprosta-5,13-dienoate + NADPH + H+
